Organism: Homo sapiens
Source: iPTMnet

Substrates (phosphorylation sites) (1):
- KNL1 (kinetochore scaffold 1): S1022 (PRO); S1037 (PRO); T1075 (PRO); T1089 (PRO); T1129 (PRO); T1154 (PRO); T1167 (PRO); T875 (PRO); PMID 22660415

Enzyme: PR:P33981
